Type: synthetic organic

Targets:
GABAA receptor α1 subunit [GABRA1] (antagonist; human)
GABAA receptor α2 subunit [GABRA2] (antagonist, non-selective; human)
GABAA receptor α3 subunit [GABRA3] (antagonist; human)
GABAA receptor α4 subunit [GABRA4] (antagonist; human)
GABAA receptor α5 subunit [GABRA5] (antagonist; human)
GABAA receptor α6 subunit [GABRA6] (antagonist; human)

Ligand: gabazine